Reaction: (6Z,9Z,12Z,15Z,18Z,21Z)-tetracosahexaenoyl-CoA (MNXM1104667) + O2 (MNXM735438) = H2O2 (MNXM732620) + (2E,6Z,9Z,12Z,15Z,18Z,21Z)-tetracosaheptaenoyl-CoA (MNXM739454)
Mass and charge balanced.

The same reaction in each source database:
- KEGG: (6Z,9Z,12Z,15Z,18Z,21Z)-Tetracosahexaenoyl-CoA + Oxygen <=> (2E,6Z,9Z,12Z,15Z,18Z,21Z)-Tetracosaheptaenoyl-CoA + Hydrogen peroxide
- MetaCyc: (6Z,9Z,12Z,15Z,18Z,21Z)-tetracosahexaenoyl-CoA + dioxygen => (2E,6Z,9Z,12Z,15Z,18Z,21Z)-tetracosaheptaenoyl-CoA + hydrogen peroxide
- Rhea: (6Z,9Z,12Z,15Z,18Z,21Z)-tetracosahexaenoyl-CoA + O2 = (2E,6Z,9Z,12Z,15Z,18Z,21Z)-tetracosaheptaenoyl-CoA + H2O2
- ModelSEED: O2 + (6Z,9Z,12Z,15Z,18Z,21Z)-Tetracosahexaenoyl-CoA = H2O2 + (2E,6Z,9Z,12Z,15Z,18Z,21Z)-Tetracosahepta-2,6,9,12,15,18,21-enoyl- CoA
- VMH: O2 + tetracosahexaenoyl coenzyme A => Hydrogen peroxide + trans-2-all-cis-6,9,12,15,18,21-tetracosaheptaenoyl-CoA

Names: (6Z,9Z,12Z,15Z,18Z,21Z)-tetracosahexaenoyl-CoA:oxygen 2-oxidoreductase; acyl-CoA oxidase
EC numbers: 1.3.3.6 (acyl-CoA oxidase)
Source identifiers: KEGG R07934, MetaCyc RXN-16134, Rhea 39119, ModelSEED rxn47321, VMH RE3145X
MetaNetX MNXR150111
